RHEA:64180: an N-(fatty acyl)-L-tryptophan + H2O = L-tryptophan + a fatty acid

Left side:
- an N-(fatty acyl)-L-tryptophan [N-(fatty acyl)-L-tryptophan(1−)]: CHEBI:149738; formula C12H10N2O3R, charge -1; SMILES *C(=O)N[C@@H](Cc1c[nH]c2ccccc12)C(=O)[O-]
- H2O [water]: CHEBI:15377; formula H2O, charge 0; SMILES O
Right side:
- L-tryptophan [L-tryptophan zwitterion]: CHEBI:57912; formula C11H12N2O2, charge 0; SMILES [NH3+][C@@H](Cc1c[nH]c2ccccc12)C(=O)[O-]
- a fatty acid [fatty acid anion]: CHEBI:28868; formula CO2R, charge -1; SMILES *C(=O)[O-]
Reaction SMILES (left to right): *C(=O)N[C@@]([H])(C/C1=C/NC2=C1C=CC=C2)C(=O)[O-].[H]O[H]>>[NH3+][C@@H](CC1=CNC2=C1C=CC=C2)C(=O)[O-].*C(=O)[O-]
Status: approved, chemically balanced.
Gene Ontology function: GO:0004046 aminoacylase activity
Specific form of: an N-fatty-acyl-L-alpha-amino acid + H2O = an L-alpha-amino acid + a fatty acid (RHEA:52628)
General form of 1 reaction(s):
- N-(9Z-octadecenoyl)-L-tryptophan + H2O = L-tryptophan + (9Z)-octadecenoate (RHEA:64176)

Literature: PMID:32271712
